Organism: Pseudomonas aeruginosa PAO1
Location: Cytoplasmic
General function: cellular protein metabolic process
Specific function: structural constituent of ribosome

Gene Ontology:
Function: structural constituent of ribosome
Process: cellular protein metabolic process

Protein: 30S ribosomal protein S2 (rpsB, PA3656)